MS4A13
Organism: Homo sapiens
Identifier: Q5J8X5
Protein name: Membrane-spanning 4-domains subfamily A member 13

Regulation collected from pathway and interaction resources:
- Binding partners, no direction known: SLC30A2 [HuRI, IntAct; PMID 32296183]

Intercellular roles and location: transmembrane